Nebivolol Action Pathway
Source: PathBank, through Pathway Commons. Organism: Homo sapiens.
The pairs below are inferred automatically from reactions and complexes. Any citations are for those, not for the pair itself.

Network:
Each of ABCC8, ABCC9, KCNA5, KCND3, KCNE1, KCNE2, KCNH2, KCNIP2, KCNJ11, KCNJ2, KCNJ3, KCNJ4, KCNJ5, KCNJ8, KCNK1, KCNQ1 catalyses a step that precedes the step catalysed by ATP1A1, ATP1A2, ATP1A3, ATP1A4, ATP1B1, ATP1B2, ATP1B3, FXYD2 [PMID 2430951, 2477373, 2559024, 2838329, 8798450, 8918259 and 64 more]; HCN4.
Each of ALG10B, SNTA1, SNTB1, SNTB2 catalyses a step that precedes the step catalysed by ATP1A1, ATP1A2, ATP1A3, ATP1A4, ATP1B1, ATP1B2, ATP1B3, FXYD2, HCN4.
Each of ATP1A1, ATP1A2, ATP1A3, ATP1A4, ATP1B1, ATP1B2, ATP1B3, FXYD2 catalyses a step that precedes the step catalysed by ABCC8, ABCC9, KCNA5, KCND3, KCNE1, KCNE2, KCNH2, KCNIP2, KCNJ11, KCNJ2, KCNJ3, KCNJ4, KCNJ5, KCNJ8, KCNK1, KCNQ1 [PMID 2430951, 2477373, 2559024, 2838329, 8798450, 8918259 and 64 more]; ALG10B, SNTA1, SNTB1, SNTB2; DLG1, SCN5A, SCNN1A, SCNN1B, SCNN1D, SCNN1G [PMID 1309946, 1325650, 2430951, 2477373, 2559024, 2838329 and 51 more]; SLC8A1 [PMID 1374913, 2430951, 2477373, 2559024, 2838329, 8021246 and 12 more].
Each of CACNA1C, CACNA2D2, CACNB1, TRPV5 catalyses a step that precedes the step catalysed by RYR2; SLC8A1 [PMID 1309948, 1374913, 2457808, 2844759, 5961668, 6218823 and 54 more].
Each of CACNA1G, CACNA1H catalyses a step that precedes the step catalysed by RYR2, SLC8A1.
Each of DLG1, SCN5A, SCNN1A, SCNN1B, SCNN1D, SCNN1G catalyses a step that precedes the step catalysed by ATP1A1, ATP1A2, ATP1A3, ATP1A4, ATP1B1, ATP1B2, ATP1B3, FXYD2 [PMID 1309946, 1325650, 2430951, 2477373, 2559024, 2838329 and 51 more]; HCN4.
HCN4 catalyses a step that precedes the step catalysed by ABCC8, ALG10B, DLG1, KCNA5, KCND3, KCNE1, KCNE2, KCNH2, KCNIP2, KCNJ2, KCNJ3, KCNJ4, KCNJ5, KCNJ8, KCNK1, KCNQ1, SCN5A, SCNN1A, SCNN1B, SCNN1D, SCNN1G, SLC8A1, SNTA1, SNTB1, SNTB2; ABCC9, KCNJ11 [PMID 9023774, 9230439, 9452476, 9831708, 10025409, 10219239 and 55 more].
SLC8A1 catalyses a step that precedes the step catalysed by ATP1A1, ATP1A2, ATP1A3, ATP1A4, ATP1B1, ATP1B2, ATP1B3, FXYD2 [PMID 1374913, 2430951, 2477373, 2559024, 2838329, 8021246 and 12 more]; CACNA1C, CACNA2D2, CACNB1, TRPV5 [PMID 1309948, 1374913, 2457808, 2844759, 5961668, 6218823 and 54 more]; CACNA1G, CACNA1H, HCN4.
Each of ABCC8, ABCC9, KCNA5, KCND3, KCNE1, KCNE2, KCNH2, KCNIP2, KCNJ11, KCNJ2, KCNJ3, KCNJ4, KCNJ5, KCNJ8, KCNK1, KCNQ1 controls transport of the chemical potassium(1+) [PMID 9023774, 9230439, 9452476, 9831708, 10025409, 10219239 and 51 more].
Each of ALG10B, DLG1 controls transport of the chemical potassium(1+).
Each of ATP1A1, ATP1A2, ATP1A3, ATP1A4, ATP1B1, ATP1B2, ATP1B3 controls transport of the chemical sodium(1+) [PMID 2430951, 2477373, 2559024, 2838329, 8798450, 8918259 and 7 more]; potassium(1+) [PMID 2430951, 2477373, 2559024, 2838329, 8798450, 8833915 and 10 more].
Each of CACNA1C, CACNA2D2 controls transport of the chemical calcium(2+) [PMID 1309948, 2457808, 2844759, 5961668, 6218823, 7641683 and 63 more].
Each of CACNA1G, CACNA1H controls transport of the chemical calcium(2+).
Each of CACNB1, TRPV5 controls transport of the chemical calcium(2+) [PMID 1309948, 2457808, 2844759, 5961668, 6218823, 8107964 and 49 more].
FXYD2 controls transport of the chemical potassium(1+), sodium(1+) [PMID 2430951, 2477373, 2559024, 2838329, 8798450, 8918259 and 7 more].
HCN4 controls transport of the chemical sodium(1+); potassium(1+) [PMID 9023774, 9230439, 9452476, 9831708, 10025409, 10219239 and 51 more].
RYR2 controls transport of the chemical calcium(2+) [PMID 2298749, 2321095, 2536303, 7588753, 8809036, 9395096 and 10 more].
Each of SCN5A, SCNN1A, SCNN1B, SCNN1D, SCNN1G controls transport of the chemical sodium(1+) [PMID 1309946, 1325650, 7720699, 8626462, 8987816, 9037075 and 38 more].
SLC8A1 controls transport of the chemical calcium(2+), sodium(1+) [PMID 1374913, 8021246, 12406570, 20298697, 26421717].
Each of SNTA1, SNTB1, SNTB2 controls transport of the chemical sodium(1+).
Found in complexes with one another: ATP1A1, ATP1A2, ATP1A3, ATP1A4, ATP1B1, ATP1B2, ATP1B3, FXYD2 [PMID 14681455, 18075585, 19542013, 21228272, 25772291, 35803952 and 1 more].
Found in complexes with one another: ABCC8, ABCC9, KCNJ11, KCNJ8 [PMID 9182806, 9382894, 9488482, 9831708, 10194514, 14681455 and 6 more].
Found in complexes with one another: SCN5A, SNTA1, SNTB1, SNTB2 [PMID 14681455, 19899002, 29068540].
Found in complexes with one another: ALG10B, KCNE2, KCNH2 [PMID 10219239, 14681455].
Found in complexes with one another: CACNA1C, CACNA2D2, CACNB1.
Found in complexes with one another: CACNA1G, CACNA1H.
Found in complexes with one another: DLG1, KCNA5.
Found in complexes with one another: KCND3, KCNIP2.
Found in complexes with one another: KCNE1, KCNQ1 [PMID 12623297, 14681455, 20974964, 25037568].
Found in complexes with one another: KCNJ2, KCNJ4.
Found in complexes with one another: KCNJ3, KCNJ5 [PMID 9478984, 9765280, 14681455].
Found in complexes with one another: TPM1, TPM2.

Genes (45): ABCC8, ABCC9, ALG10B, ATP1A1, ATP1A2, ATP1A3, ATP1A4, ATP1B1, ATP1B2, ATP1B3, CACNA1C, CACNA1G, CACNA1H, CACNA2D2, CACNB1, DLG1, FXYD2, HCN4, KCNA5, KCND3, KCNE1, KCNE2, KCNH2, KCNIP2, KCNJ11, KCNJ2, KCNJ3, KCNJ4, KCNJ5, KCNJ8, KCNK1, KCNQ1, RYR2, SCN5A, SCNN1A, SCNN1B, SCNN1D, SCNN1G, SLC8A1, SNTA1, SNTB1, SNTB2, TPM1, TPM2, TRPV5
Small molecules (3): calcium(2+); potassium(1+); sodium(1+)